GDP-4-oxo,6-deoxy-D-lyxo-heptose (cpd32741) in ModelSEED biochemistry

formula C17H23N5O16P2, charge -2, mass 615.34; SMILES Nc1nc2c(ncn2[C@@H]2O[C@H](COP(=O)([O-])OP(=O)([O-])O[C@H]3O[C@H](CCO)C(=O)[C@H](O)[C@@H]3O)[C@@H](O)[C@H]2O)c(=O)[nH]1; InChIKey VJISMLBWSLYDHF-PIJMYTADSA-L

Synonyms: GDP-4-dehydro-6-deoxy-alpha-D-lyxo-heptose; GDP-4-oxo,6-deoxy-alpha-D-lyxo-heptose; GDP-6-deoxy-4-keto-D-lyxo-heptose

MetaCyc CPD-17406

Formed in:
- GDP-D-glycero-alpha-D-manno-heptose => H2O + GDP-4-oxo,6-deoxy-D-lyxo-heptose (rxn45682)
Consumed in:
- H+ + NADH-P-OR-NOP + GDP-4-oxo,6-deoxy-D-lyxo-heptose <=> NAD-P-OR-NOP + GDP-6-deoxy-D-manno-heptose (rxn44380)
- GDP-4-oxo,6-deoxy-D-lyxo-heptose <=> GDP-6-deoxy-4-keto-D-arabino-heptose (rxn44393)
- GDP-4-oxo,6-deoxy-D-lyxo-heptose <=> GDP-6-deoxy-4-keto-L-ribo-heptose (rxn47005)